MNXR207290: reaction in the MetaNetX namespace

Reaction: hydrogencarbonate (MNXM1094693) [side 1] + S-Glutathionyl-Ethacrynic-Acid (MNXM1372797) [side 1] + prostaglandin-g2 (MNXM1560470) [side 2] = hydrogencarbonate (MNXM1094693) [side 2] + S-Glutathionyl-Ethacrynic-Acid (MNXM1372797) [side 2] + prostaglandin-g2 (MNXM1560470) [side 1]
Mass and charge balanced. Transport between compartments.
Compounds:
- hydrogencarbonate (MNXM1094693; chebi:17544), CHO3, charge -1, SMILES [H]OC(=O)[O-]
- S-Glutathionyl-Ethacrynic-Acid (MNXM1372797; vmhM:HC02201), C23H25Cl2N3O9S, charge -1, SMILES C=C(CC)C(=O)C1=C(Cl)C(Cl)=C(OCC(=O)SC[C@H](N=C([O-])CCC(N)C([O])=O)C(O)=NCC(=O)O)C=C1
- prostaglandin-g2 (MNXM1560470; vmhM:HC02217), C20H31O6, charge -1, SMILES CCCCC[C@@H](/C=C\[C@@H]1[C@@H](C/C=C/CCCC(=O)[O-])[C@@H]2C[C@H]1OO2)OO

The same reaction in each source database:
- VMH r2301: Bicarbonate [cytosol] + S-Glutathionyl-Ethacrynic-Acid [cytosol] + prostaglandin-g2 [extracellular] => Bicarbonate [extracellular] + S-Glutathionyl-Ethacrynic-Acid [extracellular] + prostaglandin-g2 [cytosol]
